MNXR123582: trehalose-cis-keto-mono-mycolate transport

Reaction: H(+) (MNXM1) [side 1] + ADP (MNXM40333) [side 1] + trehalose-cis-keto-mono-mycolate (MNXM7828) [side 2] + phosphate (MNXM9) [side 1] = ATP (MNXM3) [side 1] + trehalose-cis-keto-mono-mycolate (MNXM7828) [side 1] + H2O (WATER) [side 1]
Mass and charge balanced. Transport between compartments.
Compounds:
- H(+) (MNXM1; mnx:PROTON), H, charge 1, SMILES [H+]
- ADP (MNXM40333; chebi:456216), C10H12N5O10P2, charge -3, SMILES NC1=NC=NC2=C1N=CN2[C@@H]1O[C@H](COP(=O)([O-])OP(=O)([O-])[O-])[C@@H](O)[C@H]1O
- trehalose-cis-keto-mono-mycolate (MNXM7828; metacycM:CPD1G-1353), C98H188O14, charge 0, SMILES CCCCCCCCCCCCCCCCCCCCCCCCC(C(=O)OC[C@H]1O[C@H](O[C@H]2O[C@H](CO)[C@@H](O)[C@H](O)[C@H]2O)[C@H](O)[C@@H](O)[C@@H]1O)[C@H](O)CCCCCCCCCCCCCCCCCCCC1CC1CCCCCCCCCCCCCCCCC(=O)C(C)CCCCCCCCCCCCCCCCCC
- phosphate (MNXM9; chebi:43474), HO4P, charge -2, SMILES [H]OP(=O)([O-])[O-]
- ATP (MNXM3; chebi:30616), C10H12N5O13P3, charge -4, SMILES NC1=NC=NC2=C1N=CN2[C@@H]1O[C@H](COP(=O)([O-])OP(=O)([O-])OP(=O)([O-])[O-])[C@@H](O)[C@H]1O
- H2O (WATER; mnx:WATER), H2O, charge 0, SMILES [H]O[H]
EC numbers: 3.6.3.-; 7.5.2

The same reaction in each source database:
- MetaCyc RXN1G-473 (trehalose-cis-keto-mono-mycolate transport): ATP [inside] + trehalose-cis-keto-mono-mycolate [inside] + H2O [inside] => ADP [inside] + trehalose-cis-keto-mono-mycolate [outside] + phosphate [inside] + H+ [inside]
- ModelSEED rxn26666 (trehalose-cis-keto-mono-mycolate transport; RXN1G-473.cp): H2O [inside] + ATP [inside] + trehalose-cis-keto-mono-mycolate [inside] = ADP [inside] + Phosphate [inside] + H+ [inside] + trehalose-cis-keto-mono-mycolate [outside]
